Reaction: H2O + SAMP2 dimer <-> SAMP2 (SABIO-RK)

Pyrococcus furiosus: desampylase (EC 3.4.19.15), PF1070 (Q8U1Y4), samp2 (Q8U1Z3). Source: Structural Insight into Ubiquitin-Like Protein Recognition and Oligomeric States of JAMM/MPN+ Proteases (PMID 28479062).
  - H2O + SAMP2 dimer => SAMP2; cofactor Zn2+; rate law Michaelis-Menten; recombinant; 100 °C; concentration(SAMP2 dimer) 2.5e-05 to 0.00015 M, concentration(unknown compound) 5e-06 M, kcat 0.002667 ± 0.0008333 s^-1, Km(SAMP2 dimer) 1.55e-05 ± 3.1e-06 M
  - SAMP2 dimer + H2O => SAMP2; cofactor Zn2+; rate law Michaelis-Menten; recombinant; 100 °C; concentration(unknown compound) 2.5e-06 M, kcat 0.004667 ± 0.0008333 s^-1, concentration(SAMP2 dimer) 2.5e-05 to 0.00015 M, Km(SAMP2 dimer) 1.42e-05 ± 4.8e-06 M
Pyrococcus furiosus: desampylase (EC 3.4.19.15), samp2 (Q8U1Z3), PF1070 (Q8U1Y4). Source: Structural Insight into Ubiquitin-Like Protein Recognition and Oligomeric States of JAMM/MPN+ Proteases (PMID 28479062).
  - H2O + SAMP2 dimer => SAMP2; cofactor Zn2+
  - SAMP2 dimer + H2O => SAMP2; cofactor Zn2+
  values for wildtype, 100.0 °C: Km(SAMP2 dimer) 1.55e-05 M, Km(SAMP2 dimer) 1.42e-05 M, kcat(SAMP2 dimer) 0.002667 s^-1, kcat(SAMP2 dimer) 0.004667 s^-1
  values for mutant L70A, 100.0 °C: Km(SAMP2 dimer) 3.73e-05 M, kcat(SAMP2 dimer) 0.003667 s^-1
  values for mutant W108A, 100.0 °C: Km(SAMP2 dimer) 4.52e-05 M, kcat(SAMP2 dimer) 0.0025 s^-1